Regulated entity: DNM1
Type: protein
Organism: Homo sapiens
Identifier: Q05193
Protein name: Dynamin-1

Curated causal relations that act on it:
1. SNX9 (Sorting nexin-9) up-regulates DNM1 by binding.
  Evidence (PMID 15703209; Homo sapiens, HeLa cell): Snx9 binds directly to bothdynamin-1 anddynamin-2. Moreover by stimulatingdynaminassembly, snx9 stimulatesdynamin's basal gtpase activity and potentiates assembly-stimulated gtpase activity on liposomes.
2. CDK5 (Cyclin-dependent kinase 5) up-regulates the activity of DNM1 by phosphorylation at Ser778 (GRRSPTSsPTPQRRA), Ser774 (SVPAGRRsPTSSPTP).
  Evidence (PMID 12855954; in vitro): Here, we show that cyclin-dependent kinase 5 (Cdk5) phosphorylates dynamin I on Ser 774 and Ser 778 in vitro, which are identical to its endogenous phosphorylation sites in vivo. Cdk5 antagonists and expression of dominant-negative Cdk5 block phosphorylation of dynamin I, but not of amphiphysin or AP180, in nerve terminals and inhibit SVE.
3. SRC (Proto-oncogene tyrosine-protein kinase Src) up-regulates the activity of DNM1 by phosphorylation at Tyr597 (NTEQRNVyKDYRQLE), Tyr231 (LLPLRRGyIGVVNRS).
  Evidence (PMID 12011079; Chlorocebus aethiops, COS cell): Endocytosis of ligand-activated receptors requires dynamin-mediated GTP hydrolysis, which is regulated by dynamin self-assembly. Here, we demonstrate that phosphorylation of dynamin I by c-Src induces its self-assembly and increases its GTPase activity. Electron microscopic analyses reveal that tyrosine-phosphorylated dynamin I spontaneously self-assembles into large stacks of rings. Tyrosine 597 was identified as being phosphorylated both in vitro and in cultured cells following epidermal growth factor receptor stimulation.
  Evidence (PMID 9880482; Homo sapiens, HEK-293 cell): Src-mediated tyrosine phosphorylation of dynamin is required for beta2-adrenergic receptor internalization and mitogen-activated protein kinase signalingHere we demonstrate that activation of beta2-adrenergic receptors (beta2-ARs) leads to c-Src-mediated tyrosine phosphorylation of dynamin, which is required for receptor internalization. Two tyrosine residues, Tyr231 and Tyr597, are identified as the major phosphorylation sites
4. DYRK1A (Dual specificity tyrosine-phosphorylation-regulated kinase 1A) down-regulates DNM1 by phosphorylation at Ser857 (ASPSRPEsPRPPFDL), Ser795 (VPPARPGsRGPAPGP).
  Evidence (PMID 15287745; Homo sapiens, brain): Mnb/dyrk1a was shown to phosphorylate dynamin 1 and alter its interactions with several sh3 domain-containing endocytic accessory proteins.Phosphorylation At s795 and s857 was confirmed in full-length dynamin 1, and s857 was subsequently determined to be the major mnb/dyrk1a phosphorylation site in vitro. Phosphorylation at s857 was demonstrated to be the basis for altering the binding of dynamin 1 to amphiphysin 1 and grb 2 by site-directed mutants mimicking phosphorylation.
5. PRKCA (Protein kinase C alpha type) acts, with unknown effect, on DNM1 by phosphorylation at Ser795 (VPPARPGsRGPAPGP).
  Evidence (PMID 10766777; in vitro): Phosphorylation of dynamin I on Ser-795 by protein kinase C blocks its association with phospholipids.